Class: enzyme

Ligands:
- ETC-1922159 (inhibitor, inhibition; pIC50 8.5; human; PMID 26522946)
- GNF-1331 (inhibitor, inhibition; pIC50 8.1; human; PMID 27437076)
- GNF-6231 (inhibitor, inhibition; pIC50 9.1; human; PMID 27437076)
- LGK974 (inhibitor, inhibition; pIC50 9.0; human; PMID 24277854)
- Wnt-C59 (inhibitor, inhibition; pIC50 10.1; human; PMID 26522946)

Target: porcupine O-acyltransferase
Family: Membrane bound O-acyltransferases
Genes: human PORCN; mouse Porcn; rat Porcn